Swainston2016 - Reconstruction of human metabolic network (Recon 2.2) (BioModels MODEL1603150001): Fatty acid oxidation (part 2 of 8)
Organism: Homo sapiens
809 reactions and 87 genes.

115. production of dodecenoylcarnitine (C121CPT1)
   (R)-carnitine + trans-dodec-2-enoyl-CoA(4-) <-> coenzyme A(4-) + dodecenoyl carnitine  (cytoplasm)
   Genes: CPT1C or CPT1A or CPT1B
   Evidence: PMID 18678604

116. activation of Dodecanedioic acid (C12DCACT)
   ATP(4-) + coenzyme A(4-) + dodecanedioic acid -> AMP(2-) + diphosphate(3-) + dodecanedioylcoa + 2 proton  (cytoplasm)
   Note: dicarboxylic coa synthetase, origin and gene not known

117. formation of dodecanedioyl carnitine (FAOXC12DCc)
   (R)-carnitine + dodecanedioylcoa <-> coenzyme A(4-) + dodecanedioyl carnitine  (cytoplasm)
   Genes: CPT1C or CPT1A or CPT1B
   Note: elevated in urine in C-12 dicarboxylic aciduria

118. excretion of C12DC (C12DCe)
   dodecanedioyl carnitine [cytoplasm] -> dodecanedioyl carnitine [extracellular space]
   Note: elevated in urine in C-12 dicarboxylic aciduria

119. transport of dodecanedioyl carnitine into cytosol (FAOXC12DCTc)
   dodecanedioyl carnitine [peroxisome] <-> dodecanedioyl carnitine [cytoplasm]
   Genes: SLC25A20
   Note: acyl carnitines transported by CACT.

120. production of 3-OHdodecanoylcarnitinec (C12OHc)
   (R)-carnitine + (S)-3-hydroxylauroyl-CoA(4-) <-> coenzyme A(4-) + 3-hydroxydodecanoylcarnitine  (cytoplasm)
   Genes: CPT1C or CPT1A or CPT1B

121. transport of 3-hydroxydodecanoyl carnitine into extra cellular space (DDCRNe)
   3-hydroxydodecanoylcarnitine [cytoplasm] -> 3-hydroxydodecanoylcarnitine [extracellular space]
   Note: increased amounts of C12OH in mouse brain in LCHAD.

122. production of tetradecenoylcarnitine (C141CPT1)
   (R)-carnitine + trans-tetradec-2-enoyl-CoA(4-) <-> coenzyme A(4-) + tetradecenoyl carnitine  (cytoplasm)
   Genes: CPT1C or CPT1A or CPT1B
   Evidence: PMID 11433098, 15466478, 18670371, 19327992

123. production of 3-hydroxytetradecenoyl carnitine (C141OHc)
   (R)-carnitine + 3-hydroxy tetradecenoyl-7-coa <-> coenzyme A(4-) + 3-hydroxy tetradecenoyl-7-carnitine  (cytoplasm)
   Genes: CPT1C or CPT1A or CPT1B
   Evidence: PMID 21281499

124. excretion of C14:1-OH (C141OHe)
   3-hydroxy tetradecenoyl-7-carnitine [cytoplasm] -> 3-hydroxy tetradecenoyl-7-carnitine [extracellular space]
   Evidence: PMID 21281499

125. production of tetradecadienoylcarnitine (C142CPT1)
   (R)-carnitine + tetradecadienoylcoa <-> coenzyme A(4-) + tetradecadienoyl carnitine  (cytoplasm)
   Genes: CPT1C or CPT1A or CPT1B
   Evidence: PMID 11433098

126. production of 3-hydroxytetradeca dienoyl carnitine (C142OHc)
   (R)-carnitine + 3-hydroxy trans5,8tetradecadienoyl coa <-> coenzyme A(4-) + 3-hydroxy trans5,8tetradecadienoyl carnitine  (cytoplasm)
   Genes: CPT1C or CPT1A or CPT1B
   Evidence: PMID 21281499

127. excretion of C14:2-OH (C142OHe)
   3-hydroxy trans5,8tetradecadienoyl carnitine [cytoplasm] -> 3-hydroxy trans5,8tetradecadienoyl carnitine [extracellular space]
   Evidence: PMID 21281499

128. production of 3-hydroxytetradecanoylcarnitine (C14OHc)
   (R)-carnitine + (S)-3-hydroxytetradecanoyl-CoA(4-) <-> coenzyme A(4-) + 3-hydroxy-tetradecanoyl carnitine  (cytoplasm)
   Genes: CPT1C or CPT1A or CPT1B
   Note: molecular genetics and metabolism,Volume 85, Issue 2, June 2005, Pages 108-114

129. transport of 3-hydroxy-tetradecanoyl carnitine into extra cellular space (HTDCRNe)
   3-hydroxy-tetradecanoyl carnitine [cytoplasm] -> 3-hydroxy-tetradecanoyl carnitine [extracellular space]
   Evidence: PMID 20583174
   Note: abnormal increased pattern in LCHAD.

130. production of 3-hydroxyhexadecenoylcarnitine (C161OHc)
   (R)-carnitine + 3-hydroxyhexadecenoylcoa <-> coenzyme A(4-) + 3-hydroxyhexadecenoylcarnitine  (cytoplasm)
   Genes: CPT1C or CPT1A or CPT1B

131. transport of 3-hydroxyhexadecenoyl carnitine into extra cellular space (HEDCECRNe)
   3-hydroxyhexadecenoylcarnitine [cytoplasm] -> 3-hydroxyhexadecenoylcarnitine [extracellular space]
   Note: elevated C16:1OH in LCHAD and TFP deficiency

132. production of 3-hydroxy hexadecadienoyl carnitine (C162OHc)
   (R)-carnitine + 3-hydroxy trans7,10-hexadecadienoylcoa <-> coenzyme A(4-) + 3-hydroxy trans7,10-hexadecadienoyl carnitine  (cytoplasm)
   Genes: CPT1C or CPT1A or CPT1B
   Evidence: PMID 21281499

133. excretion of C16:2OH (C162OHe)
   3-hydroxy trans7,10-hexadecadienoyl carnitine [cytoplasm] -> 3-hydroxy trans7,10-hexadecadienoyl carnitine [extracellular space]
   Evidence: PMID 21281499

134. production of hexadecanedioylcarnitine (C16DCc)
   (R)-carnitine + hexadecanedioylcoa <-> coenzyme A(4-) + Hexadecanedioic acid mono-L-carnitine ester  (cytoplasm)
   Genes: CPT1C or CPT1A or CPT1B
   Evidence: PMID 20173117

135. transport of Hexadecanedioic acid mono-L-carnitine ester into extra cellular space (C16DCe)
   Hexadecanedioic acid mono-L-carnitine ester [cytoplasm] -> Hexadecanedioic acid mono-L-carnitine ester [extracellular space]
   Note: elevated in reyes syndrome

136. production of 3-hydroxyhexadecanoylcarnitinec (C16OHc)
   (R)-carnitine + (S)-3-hydroxypalmitoyl-CoA(4-) <-> coenzyme A(4-) + 3-hydroxyhexadecanoylcarnitine  (cytoplasm)
   Genes: CPT1C or CPT1A or CPT1B

137. transport of 3-hydroxyhexadecanoyl carnitine into extra cellular space (HEXDCRNe)
   3-hydroxyhexadecanoylcarnitine [cytoplasm] -> 3-hydroxyhexadecanoylcarnitine [extracellular space]
   Note: elevated C16OH in LCHAD and TFP deficiency

138. production of 3-hydroxyoctadecenoylcarnitinec (C181OHc)
   (R)-carnitine + 3-hydroxyoctadecenoylcoa <-> coenzyme A(4-) + 3-hydroxy-octadecenoyl carnitine  (cytoplasm)
   Genes: CPT1C or CPT1A or CPT1B

139. transport of 3-hydroxy-octadecenoyl carnitine into extra cellular space (OCTDECE1CRNe)
   3-hydroxy-octadecenoyl carnitine [cytoplasm] -> 3-hydroxy-octadecenoyl carnitine [extracellular space]
   Note: elevated in LCHAD and TFP deficiency.

140. production of 3-hydroxyoctadecadienoylcarnitine (C182OHc)
   (R)-carnitine + 3-hydroxyoctadecadienoylcoa <-> coenzyme A(4-) + 3-hydroxyoctadecadienoylcarnitine  (cytoplasm)
   Genes: CPT1C or CPT1A or CPT1B

141. transport of 3-hydroxyoctadecadienoyl carnitine into extra cellular space (HOCTDEC2CRNe)
   3-hydroxyoctadecadienoylcarnitine [cytoplasm] -> 3-hydroxyoctadecadienoylcarnitine [extracellular space]
   Note: detected in FAO disorders

142. production of 3-hydroxyoctadecanoylcarnitine (C18OHc)
   (R)-carnitine + (S)-3-Hydroxyoctadecanoyl-CoA <-> coenzyme A(4-) + 3-hydroxyoctadecanoyl carnitine  (cytoplasm)
   Genes: CPT1C or CPT1A or CPT1B
   Evidence: PMID 7977144

143. transport of 3-hydroxyoctadecanoyl carnitine into extra cellular space (HOCTDECCRNe)
   3-hydroxyoctadecanoyl carnitine [cytoplasm] -> 3-hydroxyoctadecanoyl carnitine [extracellular space]
   Note: elevated in LCHAD and TFP deficiency.

144. production of 3-hydroxybytyryl carnitinec (C4OHc)
   (R)-carnitine + (R)-3-hydroxybutanoyl-CoA(4-) <-> coenzyme A(4-) + 3-hydroxy butyryl carnitine  (cytoplasm)
   Genes: CPT1C or CPT1A or CPT1B
   Evidence: PMID 17442642

145. transport of 3-hydroxy butyryl carnitine into extra cellular space (BCRNe)
   3-hydroxy butyryl carnitine [cytoplasm] -> 3-hydroxy butyryl carnitine [extracellular space]
   Evidence: PMID 11489939, 20157782
   Note: mitochondrial aceto acetyl coA thiolase deficiency, high levels of 3-hydroxy butyryl carnitine in urine. In SCHAD high blood levels of 3-hydroxy butyryl carnitine.

146. production of isovalerylcarnitine (C50CPT1)
   (R)-carnitine + isovaleryl-CoA(4-) <-> coenzyme A(4-) + isovaleryl carnitine  (cytoplasm)
   Genes: CPT1C or CPT1A or CPT1B
   Evidence: PMID 20591710, 20807522

147. production of tiglylcarnitine (C51CPT1)
   (R)-carnitine + 2-methylcrotonoyl-CoA(4-) <-> coenzyme A(4-) + tiglyl carnitine  (cytoplasm)
   Genes: CPT1C or CPT1A or CPT1B
   Evidence: PMID 14518824, 8930414

148. transport of tiglyl carnitine into the extra cellular fluid (TIGCRNe)
   tiglyl carnitine [cytoplasm] -> tiglyl carnitine [extracellular space]
   Evidence: PMID 20157782
   Note: beta keto thiolase deficiency, urine analysis shows high levels of tiglyl carnitine. Flushed out of the body and excreted in the urine.

149. production of hexanoylcarnitine (C60CPT1)
   (R)-carnitine + hexanoyl-CoA(4-) <-> coenzyme A(4-) + O-hexanoylcarnitine  (cytoplasm)
   Genes: CPT1C or CPT1A or CPT1B
   Evidence: PMID 8214594, 8491807, 8496747

150. transport of hexanoyl carnitine into the extra cellular fluid (C6CRNe)
   O-hexanoylcarnitine [cytoplasm] -> O-hexanoylcarnitine [extracellular space]
   Note: elevated in MCAD

151. production of ocetenoylcarnitine (C81CPT1)
   (R)-carnitine + trans-oct-2-enoyl-CoA <-> coenzyme A(4-) + octenoyl carnitine + 4 proton  (cytoplasm)
   Genes: CPT1C or CPT1A or CPT1B

152. transport of octenoyl carnitine into the extra cellular space (C81CRNe)
   octenoyl carnitine [cytoplasm] -> octenoyl carnitine [extracellular space]
   Note: VLCAD biomarker C14:1/C8:1 in serum

153. production of suberylcarnitine (C8DCc)
   (R)-carnitine + suberylcoa <-> coenzyme A(4-) + suberyl carnitine  (cytoplasm)
   Genes: CPT1C or CPT1A or CPT1B

154. transport of suberyl carnitine into the extra cellular space (C8DCe)
   suberyl carnitine [cytoplasm] -> suberyl carnitine [extracellular space]
   Evidence: PMID 6959231
   Note: elevated urinary levels in dicarboxylic aciduria

155. transport of suberyl carnitine into cytosol (SUBERCACT)
   suberyl carnitine [peroxisome] <-> suberyl carnitine [cytoplasm]
   Genes: SLC25A20
   Note: acyl carnitines transported by CACT.

156. activation of docosanoic acid for transport (DOCOSACT)
   ATP(4-) + coenzyme A(4-) + behenate -> AMP(2-) + diphosphate(3-) + behenoyl-CoA(4-)  (cytoplasm)
   Genes: ACSBG2 or ACSBG1
   Evidence: PMID 16868315, 17762044
   Note: cytosolic long chain acyl coA synthatases, also found in E.R.

157. malonylcoa-->malonylcarnitine (FAOXC3DC)
   malonyl-CoA(5-) + (R)-carnitine <-> coenzyme A(4-) + malonyl carnitine  (cytoplasm)
   Genes: CPT1C or CPT1A or CPT1B
   Evidence: PMID 12651823, 18192268
   Note: due to deficiency of malonyl coA decarboxylase enzyme,malonyl coA cannot be converted back

158. transport of malonyl carnitine into extra cellular space (C3DCe)
   malonyl carnitine [cytoplasm] -> malonyl carnitine [extracellular space]
   Note: elevated in malonyl coa carboxylase deficiency

159. succ-->C4DCc (FAOXC4C4DCc)
   (R)-carnitine + succinyl-CoA(5-) <-> coenzyme A(4-) + succinyl carnitine  (cytoplasm)
   Genes: CPT1C or CPT1A or CPT1B
   Evidence: PMID 15060085

160. transport of succinyl carnitine into cytosol (C4DCCACT)
   succinyl carnitine [peroxisome] <-> succinyl carnitine [cytoplasm]
   Genes: SLC25A20
   Note: acyl carnitines transported by CACT.

161. transport of succinyl carnitine into the extra cellular space (C4DCe)
   succinyl carnitine [cytoplasm] -> succinyl carnitine [extracellular space]
   Note: biomarker in methyl malonyl coA mutase deficiency

162. production of glutaryl carnitine (FAOXC5C5DCc)
   proton + (R)-carnitine + glutaryl-CoA(5-) <-> coenzyme A(4-) + glutaryl carnitine  (cytoplasm)
   Genes: CPT1C or CPT1A or CPT1B
   Evidence: PMID 16602100
   Note: 1.2.4.2 is the E.C no.due to the absence of glutaryl coA dehydrogenase, glutaryl coA accumulates and combines with free carnitine forming glutaryl carnitine.C5DC then excreated in urine.

163. transport of glutaryl carnitine into the extra cellular fluid (C5DCe)
   glutaryl carnitine [cytoplasm] -> glutaryl carnitine [extracellular space]
   Note: elevated in GA-1

164. (3-hydroxyisovalerylcoa-->3-hydroxyisovalerylcarnitine)c (FAOXC5OHc)
   (R)-carnitine + 3-hydroxyisovaleryl-CoA <-> coenzyme A(4-) + 3-hydroxy-isovaleryl carnitine + 4 proton  (cytoplasm)
   Genes: CPT1C or CPT1A or CPT1B
   Note: deficiency of 3-methylcrotonylcoa carboxylase.clinica chimica acta 240 (1995) 35-51

165. transport of 3-hydroxy-isovaleryl carnitine into extra cellular space (HIVCRNe)
   3-hydroxy-isovaleryl carnitine [cytoplasm] -> 3-hydroxy-isovaleryl carnitine [extracellular space]
   Note: elevated in beta keto thiolase deficiency, multiple carboxylase deficiency, MHBD, 3-MCC, HMGcoa lyase deficiency and methyl-glutaconyl hydratase deficiency.

166. transport of 11-octadecenoyl carnitine into the mitochondrial matrix (OCD11COACPT1)
   (R)-carnitine + (11E)-octadecenoyl-CoA(4-) <-> coenzyme A(4-) + 11Z-Octadecenylcarnitine  (cytoplasm)

167. transport of Octadecenoyl-CoA into mitochondrial matrix (OCTDECCPT1)
   (R)-carnitine + oleoyl-CoA(4-) <-> coenzyme A(4-) + octadecenoyl carnitine (hypothetical, position of double bond unknown)  (cytoplasm)
   Genes: CPT1C or CPT1A or CPT1B

168. activation of sebacic acidd (SEBACACT)
   ATP(4-) + coenzyme A(4-) + sebacic acid -> AMP(2-) + diphosphate(3-) + sebacoylcoa  (cytoplasm)
   Note: dicarboxylic coa synthetase, origin and gene not known

169. activation of suberic acid for formation of suberyl carnitine (SUBERICACT)
   ATP(4-) + coenzyme A(4-) + suberic acid -> AMP(2-) + diphosphate(3-) + suberylcoa  (cytoplasm)
   Note: dicarboxylic coa synthetase, origin and gene not known

170. activation of succinate (SUCCACT)
   ATP(4-) + coenzyme A(4-) + succinate(2-) -> AMP(2-) + diphosphate(3-) + succinyl-CoA(5-)  (cytoplasm)
   Note: dicarboxylic coa synthetase, origin and gene not known

171. absorption or uptake of 13-docosenoic acid into cells (DOCO13EFATP)
   ATP(4-) [cytoplasm] + coenzyme A(4-) [cytoplasm] + erucic acid [extracellular space] -> AMP(2-) [cytoplasm] + diphosphate(3-) [cytoplasm] + 13-docosenoylcoa [cytoplasm] + proton [cytoplasm]
   Genes: SLC27A1 or SLC27A2 or SLC27A3 or SLC27A4 or SLC27A6
   Evidence: PMID 16357361, 16868315, 17495600, 17901542
   Note: fatty acid transport proteins mediate the uptake of long and very long chain fatty acids. These transport proteins are widely distributed and thought to possess fatty acid activating properties. May requires other proteins also.

172. uptake of vaccenic acid by cells (OCT11EFATP)
   ATP(4-) [cytoplasm] + coenzyme A(4-) [cytoplasm] + trans-vaccenate [extracellular space] -> AMP(2-) [cytoplasm] + diphosphate(3-) [cytoplasm] + (11E)-octadecenoyl-CoA(4-) [cytoplasm]
   Genes: SLC27A1 or SLC27A2 or SLC27A3 or SLC27A4 or SLC27A6
   Evidence: PMID 16357361, 16868315, 17495600, 17901542
   Note: fatty acid transport proteins mediate the uptake of long and very long chain fatty acids. These transport proteins are widely distributed and thought to possess fatty acid activating properties. May requires other proteins also.

173. carnitine O-palmitoyltransferase (VACCCPT1), EC 2.3.1.21
   (R)-carnitine + (11E)-octadecenoyl-CoA(4-) -> coenzyme A(4-) + (R)-oleoylcarnitine  (cytoplasm)
   Genes: CPT1C or CPT1A or CPT1B

174. transport into the mitochondria (carnitine) (VACCCRNt)
   (R)-oleoylcarnitine [cytoplasm] -> (R)-oleoylcarnitine [mitochondrion]
   Genes: SLC25A20

175. carnitine transferase (VACCCPT2)
   coenzyme A(4-) + (R)-oleoylcarnitine -> (R)-carnitine + (11E)-octadecenoyl-CoA(4-)  (mitochondrion)
   Genes: CPT2

176. carnitine/acylcarnitine translocase (C180CRNt)
   stearoylcarnitine [cytoplasm] + (R)-carnitine [mitochondrion] -> stearoylcarnitine [mitochondrion] + (R)-carnitine [cytoplasm]
   Genes: SLC25A20
   Evidence: PMID 14598172

177. carnitine C22:6 transferase (C226CPT1), EC 2.3.1.21
   (R)-carnitine + docosahexaenoyl-CoA(4-) -> coenzyme A(4-) + cervonyl carnitine  (cytoplasm)
   Genes: CPT1C or CPT1A or CPT1B
   Evidence: PMID 1988962

178. C226 transport into the mitochondria (C226CRNt)
   cervonyl carnitine [cytoplasm] -> cervonyl carnitine [mitochondrion]
   Evidence: PMID 14598172

179. C226 transport into the mitochondria (C226CPT2)
   coenzyme A(4-) + cervonyl carnitine -> (R)-carnitine + docosahexaenoyl-CoA(4-)  (mitochondrion)
   Genes: CPT2
   Evidence: PMID 11274214, 1528846, 1988962

180. Beta oxidation of long chain fatty acid (FAOXC226205m), EC 4.2.1.74
   water + coenzyme A(4-) + NAD(1-) + docosahexaenoyl-CoA(4-) + NADPH(4-) + FAD -> NADH(2-) + acetyl-CoA(4-) + (5Z,8Z,11Z,14Z,17Z)-icosapentaenoyl-CoA(4-) + NADP(3-) + FADH2(2-)  (mitochondrion)
   Genes: (ECI2 and ACAD9 and DECR1 and HADHA and HADHB) or (ECI2 and DECR1 and ACAD11 and HADHA and HADHB) or (ECI2 and DECR1 and HADHA and HADHB and ACADL) or (ECI2 and DECR1 and HADHA and HADHB and ACADVL) or (ACAD9 and ECI1 and DECR1 and HADHA and HADHB) or (ECI1 and DECR1 and ACAD11 and HADHA and HADHB) or (ECI1 and DECR1 and HADHA and HADHB and ACADL) or (ECI1 and DECR1 and HADHA and HADHB and ACADVL)
   Evidence: PMID 2565344, 3035565
   Note: _1 round of beta-oxidation, loses degree of desat, so no fad peroxisomal (very long chain FA) c22:6,n-3 -> c20:5, n-3 4 step FAO lumped also includes EC 1.1.1.35, 1.1.1.211, 1.3.3.6, 4.2.1.17, 4.2.1.74 NJ

181. RE1531 (RE1531M), EC 2.3.1.16
   coenzyme A(4-) + 3-oxolinoleoyl-CoA <-> acetyl-CoA(4-) + cis,cis-palmito-7,10-dienoyl-CoA  (mitochondrion)
   Genes: HADHA or HADHB or ACAA2
   Evidence: PMID 10407780, 7923814, 9568246, 9920399

182. RE1517 (RE1517M), EC 1.3.99.13
   FAD + cis,cis-palmito-7,10-dienoyl-CoA <-> FADH2(2-) + trans,cis,cis-2,7,10-hexadecatrienoyl-CoA  (mitochondrion)
   Genes: ACADL
   Evidence: PMID 10407780, 11356167, 8973539

183. RE1522 (RE1522M), EC 4.2.1.17
   water + trans,cis,cis-2,7,10-hexadecatrienoyl-CoA <-> (3S)-3-hydroxy-cis,cis-palmito-7,10-dienoyl-CoA  (mitochondrion)
   Genes: ECHS1 or EHHADH or HADHA or HADHB
   Evidence: PMID 10407780, 7775433, 7923814, 9568246, 9920399

184. RE1525 (RE1525M), EC 1.1.1.35
   NAD(1-) + (3S)-3-hydroxy-cis,cis-palmito-7,10-dienoyl-CoA <-> proton + NADH(2-) + 3-oxo-cis,cis-7,10-hexadecadienoyl-CoA  (mitochondrion)
   Genes: HADH or HSD17B10 or (HADHA and HADHB)
   Evidence: PMID 10407780, 7775433

185. RE1532 (RE1532M), EC 2.3.1.16
   coenzyme A(4-) + 3-oxo-cis,cis-7,10-hexadecadienoyl-CoA <-> acetyl-CoA(4-) + cis,cis-myristo-5,8-dienoyl-CoA  (mitochondrion)
   Genes: HADHA or HADHB or ACAA2
   Evidence: PMID 10407780, 7775433, 7923814, 9568246, 9920399

186. RE1518 (RE1518M), EC 1.3.99.13
   FAD + cis,cis-myristo-5,8-dienoyl-CoA <-> FADH2(2-) + trans-2-cis,cis-5,8-tetradecatrienoyl-CoA  (mitochondrion)
   Genes: ACADL
   Evidence: PMID 10407780, 11356167, 8973539

187. RE1521 (RE1521M), EC 4.2.1.17
   water + trans-2-cis,cis-5,8-tetradecatrienoyl-CoA <-> 3(S)-hydroxy-5Z,8Z-tetradecadienoyl-CoA  (mitochondrion)
   Genes: ECHS1 or EHHADH or HADHA or HADHB
   Evidence: PMID 10407780, 7923814, 9568246, 9920399

188. RE1526 (RE1526M), EC 1.1.1.35
   NAD(1-) + 3(S)-hydroxy-5Z,8Z-tetradecadienoyl-CoA <-> proton + NADH(2-) + 3-oxo-cis,cis-5,8-tetradecadienoyl-CoA  (mitochondrion)
   Genes: HADH or HSD17B10 or (HADHA and HADHB)
   Evidence: PMID 11451959

189. RE1533 (RE1533M), EC 2.3.1.16
   coenzyme A(4-) + 3-oxo-cis,cis-5,8-tetradecadienoyl-CoA + 4 proton <-> acetyl-CoA(4-) + (3Z,6Z)-dodecadienoyl-CoA  (mitochondrion)
   Genes: HADHA or HADHB or ACAA2
   Evidence: PMID 10407780, 7923814, 9568246, 9920399

190. RE1573 (RE1573M), EC 5.3.3.8
   (3Z,6Z)-dodecadienoyl-CoA <-> (2-trans,6-cis)-dodeca-2,6-dienoyl-CoA  (mitochondrion)
   Genes: ECI2 or ECI1
   Evidence: PMID 10407780

191. RE1520 (RE1520M), EC 4.2.1.17
   water + (2-trans,6-cis)-dodeca-2,6-dienoyl-CoA <-> (3S)-3-hydroxydodec-cis-6-enoyl-CoA + 4 proton  (mitochondrion)
   Genes: ECHS1 or EHHADH or HADHA or HADHB
   Evidence: PMID 10407780, 7923814, 9568246, 9920399

192. RE1527 (RE1527M), EC 1.1.1.35
   NAD(1-) + (3S)-3-hydroxydodec-cis-6-enoyl-CoA <-> proton + NADH(2-) + 3-oxolaur-6-cis-enoyl-CoA  (mitochondrion)
   Genes: HADH or HSD17B10 or (HADHA and HADHB)
   Evidence: PMID 11451959

193. RE1534 (RE1534M), EC 2.3.1.16
   coenzyme A(4-) + 3-oxolaur-6-cis-enoyl-CoA + 4 proton <-> acetyl-CoA(4-) + cis-dec-4-enoyl-CoA  (mitochondrion)
   Genes: HADHA or HADHB or ACAA2
   Evidence: PMID 10407780, 7923814, 9568246, 9920399

194. RE2916 (RE2916M), EC 2.3.1.16
   coenzyme A(4-) + 3-oxopalmitoleoyl-CoA <-> acetyl-CoA(4-) + cis-myrist-7-enoyl-CoA  (mitochondrion)
   Genes: HADHA or HADHB or ACAA2
   Evidence: PMID 7923814, 9568246, 9920399

195. RE2914 (RE2914M), EC 1.3.99.3
   FAD + cis-myrist-7-enoyl-CoA <-> FADH2(2-) + trans,cis-myristo-2,7-dienoyl-CoA  (mitochondrion)
   Genes: ACADM or ACADL or ACADVL or ACAD9
   Evidence: PMID 1047780, 11135616, 8973539

196. RE2920 (RE2920M), EC 4.2.1.17
   water + trans,cis-myristo-2,7-dienoyl-CoA <-> cis-(3S)-hydroxytetradec-7-enoyl-CoA  (mitochondrion)
   Genes: ECHS1 or EHHADH or HADHA or HADHB
   Evidence: PMID 10407780, 7923814, 9568246, 9920399

197. RE2909 (RE2909M), EC 1.1.1.35
   NAD(1-) + cis-(3S)-hydroxytetradec-7-enoyl-CoA <-> proton + NADH(2-) + 3-oxomyrist-7-enoyl-CoA  (mitochondrion)
   Genes: HADH or HSD17B10 or (HADHA and HADHB)
   Evidence: PMID 11427448, 7923814, 8319713, 9920399

198. RE2917 (RE2917M), EC 2.3.1.16
   coenzyme A(4-) + 3-oxomyrist-7-enoyl-CoA <-> acetyl-CoA(4-) + cis-laur-5-enoyl-CoA  (mitochondrion)
   Genes: HADHA or HADHB or ACAA2
   Evidence: PMID 7923814, 9568246, 9920399

199. RE2915 (RE2915M), EC 1.3.99.3
   FADH2(2-) + trans,cis-dodeca-2,5-dienoyl-CoA <-> FAD + cis-laur-5-enoyl-CoA  (mitochondrion)
   Genes: ACADM or ACADL or ACADVL
   Evidence: PMID 1047780, 11135616, 8973539

200. RE3006 (RE3006M), EC 2.3.1.16
   coenzyme A(4-) + 3-oxo-cis-8-tetradecenoyl-CoA <-> acetyl-CoA(4-) + cis-6-dodecenoyl-CoA  (mitochondrion)
   Genes: HADHA or HADHB or ACAA2
   Evidence: PMID 10407780, 7775433

201. RE3624 (RE3624M), EC 1.3.3.6
   dioxygen + cis-6-dodecenoyl-CoA + 4 proton -> hydrogen peroxide + (2-trans,6-cis)-dodeca-2,6-dienoyl-CoA  (mitochondrion)
   Evidence: PMID 11356164, 7775433

202. fatty acid beta oxidation trans(C12:2-->C10:1)m (FAOXTC122TC101m)
   water + coenzyme A(4-) + NAD(1-) + (2-trans,6-cis)-dodeca-2,6-dienoyl-CoA -> 5 proton + NADH(2-) + acetyl-CoA(4-) + trans4decenoylcoa  (mitochondrion)
   Genes: ECHS1 and HADH and ACAA2
   Evidence: PMID 20195903, 20490924
   Note: mitochondrial beta oxidation

203. RE3189 (RE3189M), EC 2.3.1.16
   coenzyme A(4-) + 3-oxo-4(R),8-dimethyl-nonanoyl-CoA <-> acetyl-CoA(4-) + 2(R),6-dimethyl-heptanoyl-CoA  (mitochondrion)
   Genes: HADHA or HADHB or ACAA2
   Evidence: PMID 10407780, 9469587, 9819701

204. RE3195 (RE3195M), EC 5.1.99.4
   2(S),6-dimethyl-heptanoyl-CoA <-> 2(R),6-dimethyl-heptanoyl-CoA  (mitochondrion)
   Genes: AMACR
   Evidence: PMID 10407780, 9469587, 9819701

205. RE3191 (RE3191M), EC 2.3.1.16
   coenzyme A(4-) + 3-oxo-4-methyl-pentanoyl-CoA <-> acetyl-CoA(4-) + isobutyryl-CoA(4-)  (mitochondrion)
   Genes: HADHA or HADHB or ACAA2
   Evidence: PMID 10407780, 9469587, 9819701

206. RE3383 (RE3383M), EC 2.3.1.16
   coenzyme A(4-) + 3-oxo-10(R)-hydroxy-octadeca-6E,8E,12Z-trienoate <-> acetyl-CoA(4-) + 8(R)-hydroxy-hexadeca-4E,6E,10Z-trienoate  (mitochondrion)
   Genes: HADHA or HADHB or ACAA2
   Evidence: PMID 11356170

207. RE3385 (RE3385M), EC 1.3.3.6
   dioxygen + 8(R)-hydroxy-hexadeca-4E,6E,10Z-trienoate -> hydrogen peroxide + 8(R)-hydroxy-hexadeca-2E,4E,6E,10Z-tetraenoate  (mitochondrion)
   Evidence: PMID 11356170

208. RE3391 (RE3391M), EC 1.3.1.34
   proton + NADPH(4-) + 8(R)-hydroxy-hexadeca-2E,4E,6E,10Z-tetraenoate <-> NADP(3-) + 8(R)-hydroxy-hexadeca-2E,6E,10Z-trienoate  (mitochondrion)
   Genes: DECR1
   Evidence: PMID 11356170

209. RE3386 (RE3386M), EC 4.2.1.17
   water + 8(R)-hydroxy-hexadeca-2E,6E,10Z-trienoate <-> 3(S),8(R)-dihydroxy-6E,10Z-hexadecadienoate  (mitochondrion)
   Genes: ECHS1 or EHHADH or HADHA or HADHB
   Evidence: PMID 11356170

210. RE3387 (RE3387M), EC 1.1.1.35
   NAD(1-) + 3(S),8(R)-dihydroxy-6E,10Z-hexadecadienoate <-> proton + NADH(2-) + 3-oxo-8(R)-hydroxy-hexadeca-6E,10Z-dienoate  (mitochondrion)
   Genes: EHHADH or HADH or HSD17B10 or HSD17B4
   Evidence: PMID 11356170

211. RE3384 (RE3384M), EC 2.3.1.16
   coenzyme A(4-) + 3-oxo-8(R)-hydroxy-hexadeca-6E,10Z-dienoate <-> acetyl-CoA(4-) + 6(R)-hydroxy-tetradeca-4E,8Z-dienoate  (mitochondrion)
   Genes: HADHA or HADHB or ACAA2
   Evidence: PMID 11356170

212. RE3389 (RE3389M), EC 1.3.3.6
   dioxygen + 6(R)-hydroxy-tetradeca-4E,8Z-dienoate -> hydrogen peroxide + 6(R)-hydroxy-tetradeca-2E,4E,8Z-trienoate  (mitochondrion)
   Evidence: PMID 11356170

213. RE3392 (RE3392M), EC 1.3.1.34
   proton + NADPH(4-) + 6(R)-hydroxy-tetradeca-2E,4E,8Z-trienoate <-> NADP(3-) + 6(R)-hydroxy-tetradeca-2E,8Z-dienoate  (mitochondrion)
   Genes: DECR1
   Evidence: PMID 11356170

214. RE3390 (RE3390M), EC 4.2.1.17
   water + 6(R)-hydroxy-tetradeca-2E,8Z-dienoate <-> 3(S),6(R)-dihydroxy-tetradec-8Z-enoate  (mitochondrion)
   Genes: ECHS1 or EHHADH or HADHA or HADHB
   Evidence: PMID 11356170

215. RE3393 (RE3393M), EC 1.1.1.35
   NAD(1-) + 3(S),6(R)-dihydroxy-tetradec-8Z-enoate <-> proton + NADH(2-) + 3-oxo-6(R)-hydroxy-tetradec-8-cis-enoate  (mitochondrion)
   Genes: EHHADH or HADH or HSD17B10 or HSD17B4
   Evidence: PMID 11356170

216. RE3388 (RE3388M), EC 2.3.1.16
   coenzyme A(4-) + 3-oxo-6(R)-hydroxy-tetradec-8-cis-enoate <-> acetyl-CoA(4-) + 4(R)-hydroxy-dodec-6Z-enoate  (mitochondrion)
   Genes: HADHA or HADHB or ACAA2
   Evidence: PMID 11356170

217. RE3394 (RE3394M), EC 2.3.1.16
   coenzyme A(4-) + 3-oxo-8(S)-hydroxy-hexadeca-6E,10Z-dienoate <-> acetyl-CoA(4-) + 6(S)-hydroxy-tetradeca-4E,8Z-dienoate  (mitochondrion)
   Genes: HADHA or HADHB or ACAA2
   Evidence: PMID 11356170

218. RE3395 (RE3395M), EC 1.3.3.6
   dioxygen + 6(S)-hydroxy-tetradeca-4E,8Z-dienoate -> hydrogen peroxide + 6(S)-hydroxy-tetradeca-2E,4E,8Z-trienoate  (mitochondrion)
   Evidence: PMID 11356170

219. RE3404 (RE3404M), EC 1.3.1.34
   proton + NADPH(4-) + 6(S)-hydroxy-tetradeca-2E,4E,8Z-trienoate <-> NADP(3-) + 6(S)-hydroxy-tetradeca-2E,8Z-dienoate  (mitochondrion)
   Genes: DECR1
   Evidence: PMID 11356170

220. RE3401 (RE3401M), EC 4.2.1.17
   water + 6(S)-hydroxy-tetradeca-2E,8Z-dienoate <-> 3(S),6(S)-dihydroxy-tetradec-8Z-enoate  (mitochondrion)
   Genes: ECHS1 or EHHADH or HADHA or HADHB
   Evidence: PMID 11356170

221. RE3402 (RE3402M), EC 1.1.1.35
   NAD(1-) + 3(S),6(S)-dihydroxy-tetradec-8Z-enoate <-> proton + NADH(2-) + 3-oxo-6(S)-hydroxy-tetradec-8Z-enoate  (mitochondrion)
   Genes: EHHADH or HADH or HSD17B10 or HSD17B4
   Evidence: PMID 11356170

222. RE3400 (RE3400M), EC 2.3.1.16
   coenzyme A(4-) + 3-oxo-6(S)-hydroxy-tetradec-8Z-enoate <-> acetyl-CoA(4-) + 4(S)-hydroxy-dodec-6Z-enoate  (mitochondrion)
   Genes: HADHA or HADHB or ACAA2
   Evidence: PMID 11356170

223. RE3396 (RE3396M), EC 2.3.1.16
   coenzyme A(4-) + 3-oxo-10(S)-hydroxy-octadeca-6E,8E,12Z-trienoate <-> acetyl-CoA(4-) + 8(S)-hydroxy-hexadeca-4E,6E-10Z-trienoate  (mitochondrion)
   Genes: HADHA or HADHB or ACAA2
   Evidence: PMID 11356170

224. RE3397 (RE3397M), EC 1.3.3.6
   dioxygen + 8(S)-hydroxy-hexadeca-4E,6E-10Z-trienoate -> hydrogen peroxide + 8(S)-hydroxy-hexadeca-2E,4E,6E,10Z-tetraenoate  (mitochondrion)
   Evidence: PMID 11356170